Secondary lymphoid tissues by mature subsets of B-cells
Organism: Homo sapiens
Source: UniProt tissue, tissue

Members (2):
1. FCRL1, FCRL3